Pathway: pimeloyl-CoA biosynthesis
Organism: Bacillus atrophaeus (strain 1942)

Class: Metabolic intermediate metabolism

Sub-pathway: pimeloyl-CoA from pimelate
Step 1 of 1: 6-carboxyhexanoate--CoA ligase, gene bioW (BATR1942_12910), UniProt E3E2E2, EC 6.2.1.14
  heptanedioate + ATP + CoA = 6-carboxyhexanoyl-CoA + AMP + diphosphate [RHEA:14781]
  Cofactors: Mg(2+)
  Function: Catalyzes the transformation of pimelate into pimeloyl-CoA with concomitant hydrolysis of ATP to AMP.
  Evidence for the pathway: by sequence model
